Reaction: (S)-lactate [side 1] + 2 Cytochrome c3 [side 2] = 2 H(+) [side 2] + pyruvate [side 1] + 2 Cytochrome c2 [side 2]
Mass and charge balanced. Transport between compartments.
Compounds:
- (S)-lactate (MNXM1371363; chebi:16651), C3H5O3, charge -1, SMILES C[C@H](O)C(=O)[O-]
- Cytochrome c3 (MNXM731953; seedM:cpd00109), C42H42FeN8O8S2*4, charge -1, SMILES [*]NC(=O)[C@H](CSC(C)C1=C(C)C2=N/C1=C\C1=C(C)C(CCC(=O)[O-])=C3/C=C4\N=C(/C=C5/C(C)=C(C(C)SC[C@H](NC([*])=O)C(=O)N[*])/C(=C/2)N5[Fe+]N13)C(C)=C4CCC(=O)[O-])NC([*])=O
- H(+) (MNXM1; mnx:PROTON), H, charge 1, SMILES [H+]
- pyruvate (MNXM23; chebi:15361), C3H3O3, charge -1, SMILES CC(=O)C(=O)[O-]
- Cytochrome c2 (MNXM731962; seedM:cpd00110), C42H42FeN8O8S2*4, charge -2, SMILES [*]NC(=O)[C@H](CSC(C)C1=C(C)C2=N/C1=C\C1=C(C)C(CCC(=O)[O-])=C3/C=C4\N=C(/C=C5/C(C)=C(C(C)SC[C@H](NC([*])=O)C(=O)N[*])/C(=C/2)N5[Fe]N13)C(C)=C4CCC(=O)[O-])NC([*])=O

The same reaction in each source database:
- ModelSEED: 2 Cytochrome c3+ [outside] + L-Lactate [inside] = Pyruvate [inside] + 2 H+ [outside] + 2 Cytochrome c2+ [outside]

Names: L-Lactate dehydrogenase, cytosolic/mitochondrial; L-LACD2cm; L-Lactate dehydrogenase

Source identifiers: ModelSEED rxn13333
MetaNetX MNXR151711
